SLC66A2
Organism: Homo sapiens
Identifier: Q8N2U9
Protein name: Solute carrier family 66 member 2

Regulation collected from pathway and interaction resources:
- AR (Androgen receptor) regulates transcription of SLC66A2 [HTRIdb; PMID 20610535]

Intercellular roles and location: intracellular, receptor, transmembrane